methanogenesis from methylthiopropanoate

Organisms with evidence: Methanosarcina barkeri, Methanosarcina acetivorans
Source: MetaCyc
The source copy stores no step order; order and directions below are inferred from shared metabolites.

Reaction steps:
1. a [methyl-Co(III) methanethiol-specific corrinoid protein] + coenzyme M <=> methyl-CoM + a [Co(I) methanethiol-specific corrinoid protein] + H+ (EC 2.1.1.251; RXN-8126)
   enzyme: methylated MtsB protein:coenzyme M methyltransferase [Methanosarcina barkeri], encoded by mtsA (Q48924); activated by Zn2+ (allosteric)
   enzyme: [methyl-Co(III) methanethiol-specific corrinoid protein]:coenzyme M methyltransferase [Methanosarcina acetivorans], encoded by mtpA (Q8TII4)
2. a [methyl-Co(III) methanethiol-specific corrinoid protein] + 3-sulfanylpropanoate <=> 3-(methylsulfanyl)propanoate + a [Co(I) methanethiol-specific corrinoid protein] + H+ (EC 2.1.1.251; RXN-8130)
   enzyme: 3-(methylthio)propionate:MtsB protein methyltransferase [Methanosarcina barkeri], encoded by mtsA (Q48924)
   enzyme: 3-(methylthio)propionate:MtpC protein methyltransferase [Methanosarcina acetivorans], encoded by mtpA (Q8TII4)

Genes (2): mtsA, mtpA

Identifier: PWY-5260
Synonyms: methanogenesis from methylthiopropionate
Pathway class: Methanogenesis; Sulfur Compound Metabolism
Expected taxonomic range: Euryarchaeota
